Possible Homo sapiens genes, matched automatically to the figure's text: AGO1, AGO2, MET

Caption: A schematic diagram of post-transcriptional gene silencing (PTGS) and transcriptional gene silencing (TGS) as interconnected antiviral defense pathways in plants. In the left panel, PTGS is illustrated, where viral RNA molecules are recognized and degraded by 21–22 nt small interfering RNAs (siRNAs). These 21–22 nt siRNAs can also feed into a non-canonical RdDM pathway, resulting in sparse and locus-specific DNA methylation. This methylation recruits RNA polymerase IV (Pol IV), which initiates the canonical RdDM pathway. Pol IV transcribes single-stranded RNA (ssRNA), which is then converted into double-stranded RNA (dsRNA) by RNA-DEPENDENT RNA POLYMERASE 2 (RDR2). The dsRNA is processed into 24-nt siRNAs, which guide de novo DNA methylation through ARGONAUTE proteins and associated factors. In addition, histone modifications and chromatin remodeling occur at these loci, further reinforcing transcriptional repression (right panel). Together, these epigenetic changes establish stable TGS and effectively inhibit viral DNA transcription. Arrows indicate the direction of molecular flow; the blue dotted line separates cytoplasmic and nuclear processes
Paper: Epigenetic and Epitranscriptomic Antiviral Responses in Plants for Disease Management. Islam Hamim, et al. Viruses. 2026 Jan;18(1). PMC12846519, F1
Pathway figure: Schematic diagram of post-transcriptional gene silencing (PTGS) and transcriptional gene silencing (TGS) as interconnected antiviral defense pathways in plants
